GIS2 (SGD:S000005199)
Organism: Saccharomyces cerevisiae S288C
Type: Gene Ontology causal activity model

Annotated activities:
- GIS2 has mRNA binding [PMID 23222640]
- GIS2 acts in positive regulation of cytoplasmic translation [PMID 21277287]
- GIS2 has single-stranded DNA binding [PMID 21232131]
- GIS2 has translation regulator activity [PMID 21277287]
- GIS2 has zinc ion binding [PMID 30358795]
Other statements:
- GIS2 (located in P-body) [PMID 23222640]
- GIS2 (located in P-body) [PMID 23285195]
- GIS2 (located in cytoplasm) [PMID 14562095]
- GIS2 (located in cytoplasmic stress granule) [PMID 23285195]